EC 2.7.1.55: allose kinase

Other names: allokinase
Class: Transferases (EC 2.-.-.-) > Transferring phosphorus-containing groups (EC 2.7.-.-) > Phosphotransferases with an alcohol group as acceptor (EC 2.7.1.-)
Reaction catalysed:
- D-allose + ATP = D-allose 6-phosphate + ADP + H(+)
Rhea reactions: D-allose + ATP = D-allose 6-phosphate + ADP + H(+) (RHEA:14805)
Pathways recorded on its proteins:
- Carbohydrate degradation; D-allose degradation (1)

Swiss-Prot proteins (1 in 1 organisms):
- Escherichia coli (strain K12): alsK (P32718)
